Regulated entity: Necroptosis
Type: phenotype
Organism: Homo sapiens
Identifier: SIGNOR-PH174

Curated causal relations that act on it:
1. MLKL (Mixed lineage kinase domain-like protein) up-regulates the activity of Necroptosis (phenotype).
  Evidence (PMID 24316671; Homo sapiens): Here, we report that MLKL forms a homotrimer through its amino-terminal coiled-coil domain and locates to the cell plasma membrane during TNF-induced necroptosis. By generating different MLKL mutants, we demonstrated that the plasma membrane localization of trimerized MLKL is critical for mediating necroptosis. Importantly, we found that the membrane localization of MLKL is essential for Ca(2+) influx, which is an early event of TNF-induced necroptosis.